(9Z,12Z,15Z)-octadecatrienamide (cpd38260) in ModelSEED biochemistry

formula C18H31NO, charge 0; SMILES CC/C=C\C/C=C\C/C=C\CCCCCCCC(N)=O; InChIKey NHUOWASJBBPFMB-PDBXOOCHSA-N

Synonyms: (9Z,12Z,15Z)-9,12,15-octadecatrienamide; (9Z,12Z,15Z)-octadeca-9,12,15-trienamide; alpha-linolenamide

ChEBI 142684

Formed in:
- N-(9Z,12Z,15Z)-octadecatrienoyl-(2S)-hydroxyglycine <=> Glyoxalate + (9Z,12Z,15Z)-octadecatrienamide (rxn54516)
Consumed in:
- H2O + (9Z,12Z,15Z)-octadecatrienamide => NH3 + Linolenate (rxn55369)